Wasf2 (MGI:MGI:1098641)
Organism: Mus musculus
Type: Gene Ontology causal activity model

Annotated activities:
- Wasf2 acts causally upstream of or within endocytosis [PMID 12446704]
- Wasf2 acts causally upstream of or within ameboidal-type cell migration [PMID 12879075]
- Wasf2 acts causally upstream of or within lamellipodium morphogenesis (occurs in megakaryocyte) [PMID 17664349]
- Wasf2 acts causally upstream of or within actin cytoskeleton organization [PMID 12853475]
- Wasf2 acts causally upstream of or within cell motility [PMID 12853475]
- Wasf2 acts causally upstream of or within Rac protein signal transduction [PMID 12853475]
- Wasf2 acts causally upstream of or within megakaryocyte development (results in development of megakaryocyte) [PMID 17664349]
- Wasf2 acts causally upstream of or within actin filament-based movement [PMID 12853475]
- Wasf2 acts causally upstream of or within angiogenesis [PMID 12879075]
- Wasf2 acts causally upstream of or within lamellipodium assembly [PMID 12879075]
Other statements:
- Wasf2 (located in cell-cell junction) [PMID 23793062]
- Wasf2 (located in early endosome) [PMID 12446704]
- Wasf2 (located in intracellular anatomical structure) [PMID 17101133]
- Wasf2 (located in lamellipodium (part of megakaryocyte)) [PMID 17664349]
- Wasf2 (located in lamellipodium) [PMID 17101133]
- Wasf2 (located in ruffle) [PMID 12446704]